Pathway figure: 2-F-PABA is an alternative substrate for tetrahydrofolate (THF) biosynthesis
Paper: Positron Emission Tomography Imaging with 2-[18F]F-p-Aminobenzoic Acid Detects Staphylococcus aureus Infections and Monitors Drug Response. Zhuo Zhang, et al. ACS Infect Dis. 2018 Nov 9;4(11):1635-1644. PMC6226330, Figure 1

Caption: 2-F-PABA is an alternative substrate for tetrahydrofolate (THF) biosynthesis. PABA and F-PABA are substrates for dihydropteroate synthase (DHPS) in the THF biosynthesis pathway (only the terminal portion of the pathway is shown). The incorporation of PABA and PABA analogs F-PABA and PAS into dihydropteroate was quantified using a coupled assay that omitted DHFS from the reaction mixture and instead involved the direct reduction of dihydropteroate by dihydrofolate reductase (DHFR).
